Curated chemical-gene interactions, Comparative Toxicogenomics Database
Organism: Homo sapiens

Interactions in context:
- the compound binds to and results in decreased activity of HRH3 protein (PMID 17276409)

Compound: 1-(1-methylethyl)-4-((1-(6-(trifluoromethyl)-3-pyridinyl)-4-piperidinyl)carbonyl)hexahydro-1H-1,4-diazepine (MeSH C519817)
